Organism: Phocaeicola vulgatus (strain ATCC 8482 / DSM 1447 / JCM 5826 / CCUG 4940 / NBRC 14291 / NCTC 11154) (Bacteroides vulgatus)

Sub-pathway: 2-hydroxy-3-oxobutyl phosphate from D-ribulose 5-phosphate
Step 1 of 1: Riboflavin biosynthesis protein RibBA, gene ribBA (BVU_0143), UniProt A6KWQ7, EC 4.1.99.12, 3.5.4.25
  D-ribulose 5-phosphate = (2S)-2-hydroxy-3-oxobutyl phosphate + formate + H(+) [RHEA:18457]
  GTP + 4 H2O = 2,5-diamino-6-hydroxy-4-(5-phosphoribosylamino)-pyrimidine + formate + 2 phosphate + 3 H(+) [RHEA:23704]
  Cofactors: Mg(2+), Mn(2+), Zn(2+)
  Evidence for the pathway: by sequence model

Sub-pathway: 5-amino-6-(D-ribitylamino)uracil from GTP
Step 1 of 4: Riboflavin biosynthesis protein RibBA, gene ribBA (BVU_0143), UniProt A6KWQ7, EC 4.1.99.12, 3.5.4.25
  D-ribulose 5-phosphate = (2S)-2-hydroxy-3-oxobutyl phosphate + formate + H(+) [RHEA:18457]
  GTP + 4 H2O = 2,5-diamino-6-hydroxy-4-(5-phosphoribosylamino)-pyrimidine + formate + 2 phosphate + 3 H(+) [RHEA:23704]
  Cofactors: Mg(2+), Mn(2+), Zn(2+)
  Evidence for the pathway: by sequence model

Sub-pathway: riboflavin from 2-hydroxy-3-oxobutyl phosphate and 5-amino-6-(D-ribitylamino)uracil
Step 1 of 2: 6,7-dimethyl-8-ribityllumazine synthase, gene ribH (BVU_2618), UniProt A6L3K7, EC 2.5.1.78
  (2S)-2-hydroxy-3-oxobutyl phosphate + 5-amino-6-(D-ribitylamino)uracil = 6,7-dimethyl-8-(1-D-ribityl)lumazine + phosphate + 2 H2O + H(+) [RHEA:26152]
  Evidence for the pathway: by sequence model

Pathway: riboflavin biosynthesis (cofactor biosynthesis) in Phocaeicola vulgatus (strain ATCC 8482 / DSM 1447 / JCM 5826 / CCUG 4940 / NBRC 14291 / NCTC 11154) (Bacteroides vulgatus).
